Compound: Mesaconate
KEGG compound C01732
Also called: 2-Methylfumarate; Mesaconic acid; Methylfumaric acid; (E)-2-Methyl-2-butenedioic acid

## Properties
Formula: C5H6O4
Exact mass: 130.0266
Mol weight: 130.10

## Reactions
(S)-2-Methylmalate <=> Mesaconate + H2O (R03693, EC 4.2.1.34)
Mesaconate + H2O <=> L-threo-3-Methylmalate (R03694)
Mesaconate + CoA <=> 2-Methylfumaryl-CoA + H2O (R03695)
L-threo-3-Methylaspartate <=> Mesaconate + Ammonia (R03696, EC 4.3.1.2)
Succinyl-CoA + Mesaconate <=> Succinate + 2-Methylfumaryl-CoA (R10904, EC 2.8.3.26)

## Pathways
Glyoxylate and dicarboxylate metabolism (map00630)
C5-Branched dibasic acid metabolism (map00660)
Metabolic pathways (map01100)
Microbial metabolism in diverse environments (map01120)
Carbon metabolism (map01200)

## Modules
Methylaspartate cycle (M00740)

## Classification
Lipids > FA  Fatty acyls > FA01 Fatty Acids and Conjugates > FA0117 Dicarboxylic acids

## Cross-references
CAS: 498-24-8
PubChem: 4868
LIPIDMAPS: LMFA01170116
PDB-CCD: MEZ[PDBj]
NIKKAJI: J6.107G
